Pathway figure: p38 MAPK inhibitor SB202190 suppresses ferroptosis in the glutamate-induced retinal excitotoxicity glaucoma model
Paper: p38 MAPK inhibitor SB202190 suppresses ferroptosis in the glutamate-induced retinal excitotoxicity glaucoma model. Lemeng Feng, et al. Neural Regen Res. 2024 Oct;19(10):2299-2309. PMC11034608, F7
Possible Homo sapiens genes, matched automatically to the figure's text: SLC7A11, GPX4, FTL, SAT1

Caption: A schematic model for the mechanism of p38 MAPK inhibitor SB202190 in alleviating ferroptosis in the glutamate-induced retinal excitotoxic glaucoma model.The p38 MAPK inhibitor sB202190 inhibits ferroptosis in the glutamatergic excitotoxicity glaucoma model by upregulation of ferritin light chain (FTL), downregulation of SAT1 and regulation of the SLC7A11/GSH/GPx4 signaling pathway. GPx4: Glutathione peroxidase 4; GSH: glutathione; GSSG: glutathione disulfide; MAPK: mitogen-activated protein kinase; ROS: reactive oxygen species.
